geranylgeranyl-diphosphate:isopentenyl-diphosphate transtransferase
KEGG reaction R07475

## Equation
Geranylgeranyl diphosphate + Isopentenyl diphosphate <=> all-trans-Pentaprenyl diphosphate + Diphosphate

## Compounds
  Diphosphate (C00013, H4P2O7)
  Isopentenyl diphosphate (C00129, C5H12O7P2)
  Geranylgeranyl diphosphate (C00353, C20H36O7P2)
  all-trans-Pentaprenyl diphosphate (C04217, C25H44O7P2)

## Substrate-product pairs
  Isopentenyl diphosphate / all-trans-Pentaprenyl diphosphate (RC00279)

## Pathways
  Terpenoid backbone biosynthesis (map00900)
  Biosynthesis of secondary metabolites (map01110)

## Enzymes
  geranylfarnesyl diphosphate synthase (EC 2.5.1.81)

## Orthologs
  geranylfarnesyl diphosphate synthase (fgs, K28131)

## Cross-references
  RHEA: 25697
